Characteristics of NLRs
Novel insights into NOD-like receptors in renal diseases. Juan Jin, et al. Acta Pharmacol Sin. 2022 Apr 1 ;43(11):2789-2806. PMC8972670, F1

A Structure of NLRs. Based on their N-terminal domains, NLRs can be subdivided into four different subfamilies: NLRAs, NLRBs (also known as NAIPs), NLRCs and NLRPs. B Function of NLRs. Multiple NLRs serve as antigen presentation, pathogen/damage sensing, inflammasome activators, inflammatory signalling inhibitors. C The effects of NODs and NLRP3. NOD1 and NOD2 can both interact with the receptor-interacting protein 2 (Rip2) kinase and recruit the Rip2s through the CARD-CARD binding which will lead to the activation of NF-κB or MAPK pathway, resulting in the secretion of proinflammatory cytokines, such as IL-6, IL-1β and TNF-α. Additionally, NOD1 and NOD2 interact with ATG16L to mediate autophagy. NLRP3 can work in a canonical (inflammasome dependent) or a noncanonical manner (inflammasome independent). Canonical inflammasomes convert procaspase-1 into its mature form caspase-1, whereas noncanonical inflammasome activate procaspase-11.

Candidate Homo sapiens genes, from OCR of the figure and alias matching: NLRP1, NLRP10, NOD2, NLRP3, TNF
